Candidate Homo sapiens genes, from OCR of the figure and alias matching: TIGAR, F2, MYC, SHMT2, SHMT1, MTHFD2, MTHFD1, MTHFD2L
Candidate Mus musculus genes, from OCR of the figure and alias matching: Tigar, F2, Myc, Shmt2, Shmt1, thf, Mthfd2, Mthfd1, Mthfd2l

Caption: Complex, compartmentalized pathways of NADPH production. Metabolic tracing experiments have provided tools to follow the cytosolic production of NADPH through the pentose phosphate pathway (PPP), as well as the contribution of serine/glycine metabolism to NADPH generation in the mitochondria. Given that mutant forms of isocitrate dehydrogenase (mtIDH1/2), localized to the cytosol (C) or mitochondria (M), respectively, give rise to increased 2-hydroxyglutarate (2-HG) levels, this reporter system was used to trace the production of NADPH in the mitochondria from serine/glycine through methylenetetrahydrofolate dehydrogenase 2 (like) (MTHFD2/MTHFD2L) enzymes. p53 regulates NADPH production by inducing the expression of TIGAR, a fructose-2,6-bisphosphatase, which reduces the levels of fructose-2,6-bisphosphate (F-2,6-P2), resulting in reduced activation of phosphofructokinase-1 (PFK-1). This reduction in the rate of glycolysis, allows for shunting of glycolytic intermediates into the PPP and the concomitant generation of NADPH. HIF1α and Myc regulate the expression of serine hydroxymethyltransferase (SHMT1/2) enzymes, thereby regulating serine/glycine metabolism. Tumor suppressors and oncogenes are shown in red and green, respectively. Important metabolic enzymes involved in these pathways are shown in blue. G6P, glucose-6-phosphate; 6PG, 6-phosphogluconate; Ribulose-5P, ribulose-5-phosphate; Ribose-5P, ribose-5-phosphate; F6P, fructose-6-phosphate; FBP, fructose-1,6-bisphosphate; THF, tetrahydrofolate; α-KG, alpha-ketoglutarate.
Paper: Metabolic pathways promoting cancer cell survival and growth. Lindsey K. Boroughs, et al. Nat Cell Biol. 2015 Apr;17(4):351-359. PMC4939711, F3
Pathway figure: Complex, compartmentalized pathways of NADPH production
